Evolution of Enterococcus faecium in Response to a Combination of Daptomycin and Fosfomycin Reveals Distinct and Diverse Adaptive Strategies
Evolution of Enterococcus faecium in Response to a Combination of Daptomycin and Fosfomycin Reveals Distinct and Diverse Adaptive Strategies. Adeline Supandy, et al. Antimicrob Agents Chemother. 2022 Jun;66(6):e02333-21. PMC9211409, F5

Representation of enterococcal cell envelope synthesis and the DAP, FOS, and DF resistance pathway. Cell wall (CW) synthesis was started with the peptidoglycan precursor UDP-NAM pentapeptide, which was synthesized through the sequential action of MurA to MurF. UDP-NAM pentapeptide was then transferred to the lipid carrier C55P, forming lipid I, which was then used to form lipid II. Meanwhile, PG and cardiolipin, which are integral parts of cell membrane (CM) lipid, were synthesized through numerous precursors and various proteins, including those in the CDP-AP family. These two pathways were joined through the central metabolism pathway (, ). DAP resistance was mainly mediated by mutations to proteins involved in the membrane lipid synthesis pathway (blue dashed box), while FOS resistance was facilitated through mutations in the cell wall synthesis and central metabolism pathway (purple dashed box). Meanwhile, DF resistance was achieved independently through changes to both pathways separately (green dashed boxes). Created with Biorender.
